Angiogenesis
Organism: Bos taurus. WikiPathways WP3184.
This pathway was inferred from Homo sapiens pathway WP1539 with a 100.0% conversion rate.
Classified as: signaling pathway pertinent to development

This pathway is a concise and simplified version of the basic proteins involved in angiogenesis. The proces is regulated by hyopoxia, which results in the transcription of eg. VEGF1, FGF2, PDGFbeta, MMP9, MMP2 and Ang1. These proteins bind to their receptors and by doing this they initiate different pathways that result in vessel formation.

How the pathway is wired:
- Hypoxia leads to HIF1A
- HIF1A leads to (ARNT, CREBBP, HIF1A) (dashed line)
- (ARNT, CREBBP, HIF1A) binds HRE; Target Genes
- (ANGPT1, PDGFB, VEGFA, MMP9, FGF2) leads to MMP9 (dashed line)
- (ANGPT1, PDGFB, VEGFA, MMP9, FGF2) leads to PDGFB (dashed line)
- (ANGPT1, PDGFB, VEGFA, MMP9, FGF2) leads to VEGFA (dashed line)
- (ANGPT1, PDGFB, VEGFA, MMP9, FGF2) leads to FGF2 (dashed line)
- (ANGPT1, PDGFB, VEGFA, MMP9, FGF2) leads to ANGPT1 (dashed line)
- MMP9 leads to EPC mobilization Basement membrane degradation
- PDGFB -- PDGFRA
- PDGFRA leads to Stabilization of newly formed vessels Cell growth and division Attraction of pericytes and SMCs
- VEGFA -- KDR
- VEGFA -- FLT1
- FGF2 -- FGFR2
- ANGPT1 -- TEK
- TEK cleaves TEK (catalysed by (PIK3CA, SMAD1, PLCG1, MAPK14, PTK2, SRC))
- TEK inhibits ANGPT1
- TIMP3 inhibits MMP9
- TIMP2 inhibits MMP9
- (TEK, FLT1, KDR, FGFR2) leads to (PIK3CA, SMAD1, PLCG1, MAPK14, PTK2, SRC)
- SMAD1 leads to Migration
- PIK3CA leads to AKT1
- AKT1 leads to NOS3
- AKT1 leads to Survival
- NOS3 leads to Vascular Permeability
- SRC leads to NOS3
- SRC leads to Migration
- PLCG1 leads to MAPK1
- MAPK1 leads to Proliferation
- MAPK14 leads to Migration
- PTK2 leads to Migration

Members (24): MAPK1, ARNT, PIK3CA, TEK, NOS3, ANGPT1, SMAD1, PLCG1, MMP9, FGF2, CREBBP, PDGFB, MAPK14, PTK2, TIMP3, PDGFRA, VEGFA, HIF1A, TIMP2, SRC, FLT1, KDR, FGFR2, AKT1

Diagram labels: Cytoplasm; Target genes; DNA; Nucleus; Extracellular; Vessel Stabilization; Vascular budding through EPC recruition; Upregulation proteases Cel replication Capillary tubule formation Proliferation and differentiation of ECs, SMCs and fibroblasts
Literature for components:
- PIK3CA: PMID 18791498
- TEK: PMID 12539168, 18791498, 9560344
- MMP9: PMID 12831062, 17395877, 11025665
- FGF2: PMID 12539168, 15544030, 7681362, 11397779
- PDGFB: PMID 20045007, 20033380
- ANGPT1: PMID 12539168, 18791498, 9560344
- TIMP3: PMID 12831062, 17395877, 11025665
- PDGFRA: PMID 20045007, 20033380
- VEGFA: PMID 12539168, 15778410
- HIF1A: PMID 11025665
- TIMP2: PMID 12831062, 17395877, 11025665
- FLT1: PMID 12539168, 15778410
- KDR: PMID 12539168, 15778410
- MMP9: PMID 11025665, 12831062, 17395877
- FGFR2: PMID 12539168, 15544030, 7681362, 11397779
References:
- (2008) 3: Angiogenesis Pathway http://www.cst.neb.com/reference/pathway/Angiogenesis.html.
- Burbridge MF et al. (2002) The role of the matrix metalloproteinases during in vitro vessel formation. Angiogenesis. PMID 12831062
- Novotny NM et al. (2009) Angiopoietin-1 in the treatment of ischemia and sepsis. Shock. PMID 18791498
- Li J et al. (2010) Synergistic effects of FGF-2 and PDGF-BB on angiogenesis and muscle regeneration in rabbit hindlimb ischemia model. Microvasc Res. PMID 20045007
- Kutryk MJ et al. (2003) Angiogenesis of the heart. Microsc Res Tech. PMID 12539168
- Hellberg C et al. (2010) PDGF and vessel maturation. Recent Results Cancer Res. PMID 20033380
- Madeddu P (2005) Therapeutic angiogenesis and vasculogenesis for tissue regeneration. Exp Physiol. PMID 15778410
- Tomanek RJ et al. (2004) Growth factor activation in myocardial vascularization: therapeutic implications. Mol Cell Biochem. PMID 15544030
- Bergers G et al. (2000) Matrix metalloproteinase-9 triggers the angiogenic switch during carcinogenesis. Nat Cell Biol. PMID 11025665
- Renault MA et al. (2007) The matrix revolutions: matrix metalloproteinase, vasculogenesis, and ischemic tissue repair. Circ Res. PMID 17395877
- Millauer B et al. (1993) High affinity VEGF binding and developmental expression suggest Flk-1 as a major regulator of vasculogenesis and angiogenesis. Cell. PMID 7681362
- Koblizek TI et al. (1998) Angiopoietin-1 induces sprouting angiogenesis in vitro. Curr Biol. PMID 9560344
- http://www.cst.neb.com/reference/pathway/Angiogenesis.html. (2008) Angiogenesis Pathway http://www.cst.neb.com/reference/pathway/Angiogenesis.html..
- Tomanek RJ et al. (2001) Vascular endothelial growth factor and basic fibroblast growth factor differentially modulate early postnatal coronary angiogenesis. Circ Res. PMID 11397779